Relations of Homo sapiens CGB5 in Comparative Toxicogenomics Database, through Pathway Commons (part 2 of 2)
Pathway Commons computed the links between genes from records about chemicals. Many just mean that two genes share a chemical or a treatment in the cited papers.

CGB5 changes the state of IL1RN [PMID 8263139, 16934544, 18191855, 19368227, 20130263, 22429990 and 2 more]; IL6 [PMID 8263139, 12538720, 15528032, 15983630, 16085667, 16134523 and 25 more]; ILK [PMID 8263139, 18191855, 19368227, 20130263, 22429990, 22461451 and 3 more]; INF2 [PMID 8263139, 18191855, 19368227, 20130263, 22429990, 22461451 and 2 more]; INHBA [PMID 8263139, 16085667, 17636213, 18191855, 18832102, 19368227 and 16 more]; IRS1 [PMID 8263139, 18191855, 19368227, 19435893, 20130263, 22429990 and 2 more]; ITGB3BP [PMID 8263139, 18191855, 19368227, 20130263, 22429990, 22461451 and 2 more]; JMJD1C [PMID 8263139, 18191855, 19368227, 20130263, 22429990, 22461451 and 2 more]; JPT2 [PMID 8263139, 18191855, 19368227, 20130263, 22429990, 22461451 and 2 more]; JUN [PMID 8263139, 17088408, 17395694, 18191855, 19368227, 20130263 and 3 more]; JUND [PMID 8263139, 18191855, 19368227, 20130263, 22429990, 22461451 and 2 more]; KARS1 [PMID 8263139, 18191855, 19368227, 20130263, 22429990, 22461451 and 2 more]; KAT2B [PMID 8263139, 18191855, 19368227, 20130263, 22429990, 22461451 and 2 more]; KAT5 [PMID 8263139, 18191855, 19368227, 20130263, 22429990, 22461451 and 3 more]; KHDRBS2 [PMID 8263139, 18191855, 19368227, 20130263, 22429990, 22461451 and 2 more]; KLK3 [PMID 8263139, 9231780, 15950459, 16648561, 16951154, 18191855 and 11 more]; KLRC1 [PMID 8263139, 17962382, 18191855, 19368227, 20130263, 22429990 and 2 more]; KLRC3 [PMID 8263139, 17395694, 18191855, 19368227, 20130263, 22429990 and 2 more]; KMT2B [PMID 8263139, 18191855, 19368227, 20130263, 22429990, 22461451 and 2 more]; KMT2C [PMID 8263139, 18191855, 19368227, 20130263, 22429990, 22461451 and 4 more]; KMT2D [PMID 8263139, 18191855, 19368227, 20130263, 22429990, 22461451 and 3 more]; KRT19 [PMID 8263139, 18191855, 19368227, 20130263, 20160136, 22429990 and 2 more]; KRT28 [PMID 8263139, 18191855, 19368227, 20130263, 22429990, 22461451 and 2 more]; KRT33B [PMID 8263139, 18191855, 19368227, 20130263, 22429990, 22461451 and 2 more]; L1CAM-AS1 [PMID 8263139, 18191855, 19368227, 20130263, 22429990, 22461451 and 2 more].
CGB5 changes the state of LCN2 [PMID 8263139, 18191855, 19368227, 19698761, 20130263, 22429990 and 2 more]; LCOR [PMID 8263139, 18191855, 19368227, 20130263, 22429990, 22461451 and 4 more]; LEP [PMID 16048798, 16085667, 18191855, 18832102, 19368227, 19541795 and 12 more]; LHB [PMID 909588, 2544411, 2685008, 3299987, 7589908, 7655650 and 17 more]; LHX4 [PMID 8263139, 18191855, 19368227, 20130263, 22429990, 22461451 and 2 more]; LLGL2 [PMID 8263139, 17962382, 18191855, 19368227, 20130263, 22429990 and 2 more]; LMNB2 [PMID 8263139, 18191855, 19368227, 20130263, 22429990, 22461451 and 2 more]; LRRFIP1 [PMID 8263139, 18191855, 19368227, 20130263, 22429990, 22461451 and 2 more]; MAGOH [PMID 8263139, 18191855, 19368227, 20130263, 22429990, 22461451 and 2 more]; MAK [PMID 8263139, 16951154]; MAP4K3 [PMID 8263139, 18191855, 19368227, 20130263, 22429990, 22461451 and 2 more]; MBD2 [PMID 8263139, 18191855, 19368227, 20130263, 20631324, 22429990 and 3 more]; MED1 [PMID 8263139, 15650019, 18191855, 19368227, 20130263, 22429990 and 4 more]; MED25 [PMID 8263139, 18191855, 19368227, 20130263, 22429990, 22461451 and 2 more]; MEN1 [PMID 8263139, 18191855, 19368227, 20130263, 22429990, 22461451 and 2 more]; MGMT [PMID 8263139, 18191855, 19368227, 20130263, 22429990, 22461451 and 2 more]; MIR34B [PMID 8263139, 18191855, 19368227, 20130263, 22113133, 22429990 and 2 more]; MMP1 [PMID 8263139, 17157789, 18191855, 19368227, 20130263, 22429990 and 2 more]; MMP2 [PMID 8263139, 18191855, 19368227, 20130263, 22429990, 22461451 and 2 more]; MMP3 [PMID 8263139, 16009159, 16085667, 18191855, 18832102, 19368227 and 13 more]; MMP7 [PMID 8263139, 16009159, 16085667, 18191855, 18832102, 19368227 and 13 more]; MMP9 [PMID 8263139, 18191855, 19368227, 20130263, 20951759, 22429990 and 2 more]; MT-ATP6 [PMID 8263139, 18191855, 19368227, 20130263, 21034808, 22429990 and 2 more]; MTA1 [PMID 8263139, 18191855, 19368227, 20130263, 22429990, 22461451 and 2 more]; MYC [PMID 8263139, 17157789, 18191855, 19368227, 19698761, 20130263 and 5 more].
CGB5 changes the state of MYH10 [PMID 8263139, 16901965, 18191855, 19368227, 20130263, 22429990 and 2 more]; N4BP3 [PMID 8263139, 18191855, 19368227, 20130263, 22429990, 22461451 and 2 more]; NCOA1 [PMID 8263139, 10964929, 15236964, 15650019, 16085667, 16489025 and 30 more]; NCOA2 [PMID 8263139, 10964929, 15084758, 16648561, 17395694, 17872375 and 14 more]; NCOA3 [PMID 8263139, 17157789, 17395694, 17872375, 17910454, 18191855 and 16 more]; NCOA6 [PMID 8263139, 18191855, 19368227, 20130263, 22429990, 22461451 and 4 more]; NCOR1 [PMID 8263139, 16648561, 17157789, 17872375, 18191855, 19368227 and 10 more]; NCOR2 [PMID 8263139, 16648561, 18191855, 19368227, 19698761, 20130263 and 3 more]; NDUFS3 [PMID 8263139, 18191855, 19368227, 20130263, 22429990, 22461451 and 2 more]; NELFB [PMID 8263139, 18191855, 19368227, 20130263, 22429990, 22461451 and 4 more]; NEMF [PMID 8263139, 18191855, 19368227, 20130263, 22429990, 22461451 and 2 more]; NFKB1 [PMID 8263139, 10614622, 18191855, 19368227, 20130263, 22429990 and 2 more]; NFKBIB [PMID 8263139, 18191855, 19368227, 20130263, 22429990, 22461451 and 3 more]; NKD1 [PMID 8263139, 17962382, 18191855, 19368227, 20130263, 22429990 and 2 more]; NMNAT1 [PMID 8263139, 18191855, 19368227, 20130263, 22429990, 22461451 and 2 more]; NOTCH1 [PMID 8263139, 18191855, 19368227, 19838210, 20130263, 22429990 and 2 more]; NR0B1 [PMID 8263139, 18191855, 19368227, 20130263, 22429990, 22461451 and 3 more]; NR0B2 [PMID 8263139, 18191855, 19368227, 20130263, 22429990, 22461451 and 3 more]; NR1I2 [PMID 8263139, 14613717, 15650019, 16054614, 16085667, 18191855 and 18 more]; NR1I3 [PMID 8263139, 16085667, 18191855, 18832102, 19368227, 19541795 and 13 more]; NR3C1 [PMID 8263139, 16085667, 16507850, 17509631, 18060946, 18191855 and 16 more]; NR3C2 [PMID 2544411, 7589908, 7655650, 8263139, 11559018, 12207160 and 6 more]; NRBF2 [PMID 8263139, 18191855, 19368227, 20130263, 22429990, 22461451 and 2 more]; NRIP1 [PMID 8263139, 18191855, 19368227, 20130263, 22071320, 22429990 and 6 more]; NSD1 [PMID 8263139, 18191855, 19368227, 20130263, 22429990, 22461451 and 3 more].
CGB5 changes the state of NTPCR [PMID 8263139, 18191855, 19368227, 20130263, 22429990, 22461451 and 2 more]; ORM1 [PMID 8946472, 16085667, 16901474, 18191855, 18832102, 19368227 and 13 more]; ORM2 [PMID 8946472, 16085667, 18191855, 18832102, 19368227, 19541795 and 12 more]; P2RX4 [PMID 8263139, 18191855, 19368227, 20130263, 22429990, 22461451 and 2 more]; PABPN1 [PMID 8263139, 18191855, 19368227, 20130263, 22429990, 22461451 and 2 more]; PAK6 [PMID 8263139, 18191855, 19368227, 20130263, 22429990, 22461451 and 3 more]; PAPSS1 [PMID 8263139, 18191855, 19368227, 20130263, 22429990, 22461451 and 2 more]; PARP1 [PMID 8263139, 18191855, 19368227, 20130263, 21732360, 21990073 and 3 more]; PCK1 [PMID 8263139, 16085667, 18191855, 18832102, 19368227, 19541795 and 13 more]; PDE4B [PMID 16293762, 20667998, 22461451, 23347875]; PDGFA [PMID 8263139, 15866426, 18191855, 19368227, 20130263, 22429990 and 2 more]; PDGFB [PMID 8263139, 15866426, 18191855, 19368227, 20130263, 22429990 and 2 more]; PDK3 [PMID 8263139, 18191855, 19368227, 20130263, 22429990, 22461451 and 2 more]; PELP1 [PMID 8263139, 15466214, 18191855, 19368227, 20130263, 22429990 and 5 more]; PGAM4 [PMID 8263139, 18191855, 19368227, 20130263, 22429990, 22461451 and 2 more]; PGR [PMID 1544902, 2544411, 4375319, 7414049, 7589908, 7655650 and 35 more]; PHB1 [PMID 8263139, 18487222]; PHB2 [PMID 8263139, 18191855, 18997820, 19368227, 20130263, 22429990 and 2 more]; PIAS1 [PMID 8263139, 15666801, 18191855, 19368227, 20130263, 22429990 and 2 more]; PLAT [PMID 3119194, 8263139, 18191855, 19368227, 20130263, 22429990 and 2 more]; PLEKHG3 [PMID 8263139, 18191855, 19368227, 20130263, 22429990, 22461451 and 2 more]; PNRC1 [PMID 8263139, 18191855, 19368227, 20130263, 22429990, 22461451 and 3 more]; PNRC2 [PMID 8263139, 18191855, 19368227, 20130263, 22429990, 22461451 and 2 more]; POLR2A [PMID 8263139, 18191855, 19368227, 20130263, 22429990, 22461451 and 3 more]; POU5F1 [PMID 8263139, 18191855, 19368227, 20130263, 22132214, 22429990 and 3 more].
CGB5 changes the state of PPARA [PMID 8263139, 18191855, 19368227, 20130263, 22429990, 22461451 and 2 more]; PPARGC1A [PMID 8263139, 18191855, 19368227, 20130263, 22429990, 22461451 and 3 more]; PPARGC1B [PMID 8263139, 18191855, 19368227, 20130263, 22429990, 22461451 and 2 more]; PPRC1 [PMID 8263139, 18191855, 19368227, 20130263, 22429990, 22461451 and 4 more]; PRAME [PMID 8263139, 18191855, 19368227, 20130263, 22429990, 22461451 and 4 more]; PRKCE [PMID 8263139, 18191855, 19368227, 20130263, 22429990, 22461451 and 2 more]; PRL [PMID 3141044, 8263139, 9112368, 10652244, 12030773, 15811834 and 33 more]; PROX1 [PMID 8263139, 18191855, 19368227, 20130263, 22429990, 22461451 and 3 more]; PSME3 [PMID 8263139, 18191855, 19368227, 20130263, 22429990, 22461451 and 2 more]; PTGDR [PMID 9579725, 18555068, 27636113]; PTGER2 [PMID 18555068, 27636113]; PTGS2 [PMID 8263139, 17872375, 18191855, 19368227, 20130263, 22429990 and 2 more]; PTHLH [PMID 8263139, 9790998, 18191855, 19368227, 20130263, 22429990 and 2 more]; PTK2 [PMID 8263139, 9860891, 11335189, 11583108, 11875334, 12387416 and 73 more]; PUF60 [PMID 8263139, 18191855, 19368227, 20130263, 22429990, 22461451 and 2 more]; RABEP1 [PMID 8263139, 18191855, 19368227, 20130263, 22429990, 22461451 and 2 more]; RAP1B [PMID 20667998, 21693435, 22461451, 23347875]; RB1 [PMID 8263139, 18191855, 19368227, 20130263, 22429990, 22461451 and 2 more]; RBBP7 [PMID 8263139, 18191855, 19368227, 20130263, 22429990, 22461451 and 2 more]; RBL2 [PMID 8263139, 18191855, 19368227, 20130263, 22429990, 22461451 and 2 more]; RCOR1 [PMID 8263139, 18191855, 19368227, 20130263, 22429990, 22461451 and 2 more]; RELA [PMID 8263139, 10614622, 18191855, 19368227, 20130263, 22429990 and 3 more]; RFFL [PMID 8263139, 18191855, 19368227, 20130263, 22429990, 22461451 and 2 more]; RORA [PMID 8263139, 18191855, 19368227, 20130263, 21359227, 22429990 and 2 more]; SCAND1 [PMID 8263139, 18191855, 19368227, 20130263, 22429990, 22461451 and 2 more].
CGB5 changes the state of SCGB2A1 [PMID 8263139, 16020486]; SEMG1 [PMID 8263139, 18191855, 19368227, 20130263, 22429990, 22461451 and 2 more]; SERPINB9 [PMID 8263139, 14617632, 18191855, 19368227, 20130263, 22429990 and 2 more]; SF1 [PMID 8263139, 18191855, 19368227, 20130263, 22429990, 22461451 and 2 more]; SHBG [PMID 2544411, 7589908, 7655650, 8263139, 11559018, 12207160 and 23 more]; SHC1 [PMID 8263139, 16024245, 18191855, 19368227, 20130263, 22429990 and 3 more]; SIN3A [PMID 8263139, 18191855, 19368227, 19620290, 20130263, 22429990 and 2 more]; SIRT1 [PMID 8263139, 18191855, 19368227, 20130263, 22429990, 22461451 and 2 more]; SIRT2 [PMID 8263139, 18191855, 19368227, 20130263, 22429990, 22461451 and 2 more]; SLC25A1 [PMID 8263139, 18191855, 19368227, 20130263, 22429990, 22461451 and 2 more]; SLC30A9 [PMID 8263139, 18191855, 19368227, 20130263, 22429990, 22461451 and 3 more]; SLC39A9 [PMID 2544411, 7589908, 7655650, 8263139, 11559018, 12207160 and 6 more]; SMARCA2 [PMID 8263139, 18487222]; SMARCA4 [PMID 8263139, 18487222]; SMC4 [PMID 8263139, 18191855, 19368227, 20130263, 22429990, 22461451 and 2 more]; SMPDL3B [PMID 8263139, 18191855, 19368227, 20130263, 22429990, 22461451 and 2 more]; SMYD1 [PMID 8263139, 18191855, 19368227, 20130263, 22429990, 22461451 and 2 more]; SNRPF [PMID 8263139, 18191855, 19368227, 20130263, 22429990, 22461451 and 2 more]; SOCS3 [PMID 8263139, 16055089, 18191855, 19368227, 20130263, 22429990 and 2 more]; SORBS1 [PMID 8263139, 18191855, 19368227, 20130263, 22429990, 22461451 and 2 more]; SP1 [PMID 8263139, 16675542, 17088408, 18191855, 19368227, 20130263 and 4 more]; SPAG1 [PMID 8263139, 18191855, 19368227, 20130263, 22429990, 22461451 and 2 more]; SPATA13 [PMID 8263139, 17962382, 18191855, 19368227, 20130263, 22429990 and 2 more]; SPTB [PMID 8263139, 18191855, 19368227, 20130263, 22429990, 22461451 and 2 more]; SRA1 [PMID 8263139, 18191855, 19368227, 20130263, 22429990, 22461451 and 2 more].
CGB5 changes the state of SRC [PMID 8263139, 15466214, 18191855, 19368227, 20130263, 22429990 and 3 more]; SRPRB [PMID 8263139, 18191855, 19368227, 20130263, 22429990, 22461451 and 2 more]; STUB1 [PMID 8263139, 16037132, 18191855, 19368227, 20130263, 22429990 and 2 more]; SULT1E1 [PMID 8263139, 18191855, 19368227, 20130263, 22429990, 22461451 and 2 more]; TFF1 [PMID 8168101, 8263139, 14617632, 16972788, 17157789, 17872378 and 18 more]; TFF2 [PMID 8263139, 18191855, 19368227, 20130263, 20696891, 22429990 and 2 more]; TGFB1 [PMID 8263139, 16085667, 16403803, 18191855, 18832102, 19368227 and 13 more]; TGFB1I1 [PMID 8263139, 18191855, 19368227, 20130263, 22429990, 22461451 and 2 more]; THEM6 [PMID 8263139, 18191855, 19368227, 20130263, 22429990, 22461451 and 2 more]; THRAP3 [PMID 8263139, 18191855, 19368227, 20130263, 22429990, 22461451 and 2 more]; THRB [PMID 8263139, 33049310]; TMEM121B [PMID 8263139, 17962382, 18191855, 19368227, 20130263, 20404318 and 3 more]; TMEM205 [PMID 8263139, 18191855, 19368227, 20130263, 22429990, 22461451 and 2 more]; TMPRSS2 [PMID 8263139, 19541795, 20601956, 20667998, 21427060, 22258452]; TNF [PMID 2544411, 7589908, 7655650, 8263139, 11559018, 12207160 and 12 more]; TOMM70 [PMID 8263139, 18191855, 19368227, 20130263, 22429990, 22461451 and 2 more]; TP53 [PMID 8263139, 18191855, 19368227, 20130263, 22113133, 22429990 and 2 more]; TRAF6 [PMID 2544411, 7589908, 7655650, 8263139, 11559018, 12207160 and 10 more]; TRERF1 [PMID 8263139, 18191855, 19368227, 20130263, 22429990, 22461451 and 2 more]; TRIM2 [PMID 8263139, 18191855, 19368227, 20130263, 22429990, 22461451 and 2 more]; TRIM24 [PMID 8263139, 18191855, 19368227, 20130263, 22429990, 22461451 and 2 more]; TRIP4 [PMID 8263139, 18191855, 19368227, 20130263, 22429990, 22461451 and 2 more]; TRRAP [PMID 8263139, 18191855, 19368227, 20130263, 22429990, 22461451 and 3 more]; TSC22D3 [PMID 8263139, 18191855, 19368227, 20130263, 22429990, 22461451 and 2 more]; TSFM [PMID 8263139, 18191855, 19368227, 20130263, 22429990, 22461451 and 2 more].
CGB5 changes the state of TSKU [PMID 8263139, 18191855, 19368227, 20130263, 22071320, 22429990 and 2 more]; TTF1 [PMID 8263139, 18191855, 19368227, 19698761, 20130263, 22429990 and 2 more]; TUBB2A [PMID 8263139, 18191855, 19368227, 20130263, 22429990, 22461451 and 2 more]; TXNRD1 [PMID 8263139, 18191855, 19368227, 20130263, 22429990, 22461451 and 4 more]; UBE2I [PMID 8263139, 15666801, 18191855, 19368227, 20130263, 22429990 and 2 more]; UBE3A [PMID 8263139, 18191855, 19368227, 20130263, 22429990, 22461451 and 3 more]; VDR [PMID 8263139, 17088408, 18191855, 19368227, 20130263, 22429990 and 2 more]; VEGFA [PMID 8263139, 16085667, 16888808, 17289903, 18191855, 18252963 and 17 more]; VIM [PMID 8263139, 18191855, 19368227, 20130263, 22429990, 22461451 and 2 more]; WIPI1 [PMID 8263139, 18191855, 19368227, 20130263, 22429990, 22461451 and 3 more]; WWC1 [PMID 8263139, 18191855, 19368227, 20130263, 22429990, 22461451 and 2 more]; XBP1 [PMID 8263139, 18191855, 19368227, 20068169, 20130263, 22429990 and 3 more]; ZNHIT3 [PMID 8263139, 18191855, 19368227, 20130263, 22429990, 22461451 and 3 more].
CGB5 controls consumption of androgen [PMID 22429990]; estrone [PMID 22429990].
CGB5 controls expression of ABCC3 [PMID 19955106]; AHNAK2 [PMID 19955106]; CYP11A1 [PMID 23347875, 26049154]; CYP17A1; DKK1 [PMID 19955106]; DKK2 [PMID 19955106]; HIF1A [PMID 18591213]; HSD17B13; HSD3B1 [PMID 26049154]; MUC16 [PMID 19955106]; SFRP4 [PMID 19955106]; STAR [PMID 23347875]; VEGFA [PMID 18591213].
CGB5 controls production of 17beta-estradiol [PMID 8263139, 18191855, 19368227, 20130263, 22429990, 22461451 and 1 more]; 17beta-hydroxy-5alpha-androstan-3-one [PMID 8263139]; 3',5'-cyclic AMP [PMID 20667998, 22461451, 23347875]; androgen [PMID 19541795, 20667998, 21427060]; estrogen [PMID 16085667]; progesterone [PMID 16085667, 18191855, 18832102, 19368227, 19541795, 20130263 and 11 more]; prostaglandin F2alpha [PMID 18555068]; testosterone [PMID 2544411, 7589908, 7655650, 8263139, 11559018, 12207160 and 5 more].
CGB5 has its expression controlled by TGFB1 [PMID 30165855].
CGB5 has its state changed by CXCL8 [PMID 24361490, 28238931]; GNRH1 [PMID 19261682]; HSPA1A [PMID 24361490, 31730894]; LHCGR [PMID 19261682].
CGB5 is affected by (4-chloro-2-methylphenoxy)acetic acid [PMID 19368227]; 1,2,5,6,9,10-hexabromocyclododecane [PMID 23347875]; 17beta-estradiol [PMID 30165855]; 2-(2-amino-3-methoxyphenyl)chromen-4-one [PMID 22875961]; 3-isobutyl-1-methyl-7H-xanthine [PMID 22461451]; Delta(9)-tetrahydrocannabinol [PMID 26070387]; N(alpha)-methyl-L-tryptophan [PMID 31054353]; N-[2-(4-bromocinnamylamino)ethyl]isoquinoline-5-sulfonamide [PMID 20667998]; Resveratrol [PMID 23557933]; Rosiglitazone [PMID 19497422]; Triptolide [PMID 22592319]; amitraz [PMID 16085667]; atrazine [PMID 19368227, 19541795, 20667998, 22378314, 22461451]; benzo[a]pyrene [PMID 24361490, 27901495]; beta-naphthoflavone [PMID 32858204]; bezafibrate [PMID 15708366]; bisphenol A [PMID 20214975]; bromodichloromethane [PMID 12970577, 14691210]; chlorpropham [PMID 19368227]; cobalt dichloride [PMID 15708366]; colforsin daropate hydrochloride [PMID 23347875, 24361490]; cyhexatin [PMID 15941851]; diuron [PMID 19368227]; endosulfan [PMID 26615145]; ethylparaben [PMID 37690743].
CGB5 is affected by fentin chloride [PMID 15941851, 19497422]; fentin hydroxide [PMID 15941851]; finasteride [PMID 20437568]; flame retardant [PMID 23347875]; indometacin [PMID 18555068]; lansoprazole [PMID 7589908]; linoleic acid [PMID 15708366]; linuron [PMID 19368227]; manganese(II) chloride [PMID 12699903]; mecoprop [PMID 19368227]; melittin; mono(2-ethylhexyl) phthalate [PMID 22461451]; pentachlorophenol [PMID 19368227]; pioglitazone [PMID 30031879]; prochloraz [PMID 22461451]; progesterone [PMID 18591213]; prostaglandin E2 [PMID 18555068]; simazine [PMID 19368227]; testosterone enanthate [PMID 21427060]; tributylstannane [PMID 15941851, 19497422]; triclosan [PMID 22461451]; triphenyl phosphate [PMID 26049154]; tris(2-chloroethyl) phosphate [PMID 26049154]; valproic acid [PMID 29154799]; yohimbine [PMID 16085667].